Escherichia coli serotype O:49 O antigen biosynthesis

Organisms with evidence: Bacillus subtilis subsp. subtilis str. 168, Escherichia coli str. K-12 substr. MG1655, Staphylococcus aureus, Bacillus spizizenii str. W23, Escherichia coli
Source: MetaCyc
The source copy stores no step order; order and directions below are inferred from shared metabolites.

Reaction steps:
1. UDP-N-acetyl-α-D-glucosamine + di-trans,octa-cis-undecaprenyl phosphate => N-acetyl-α-D-glucosaminyldiphospho-ditrans,octacis-undecaprenol + UMP (EC 2.7.8.33; GLCNACPTRANS-RXN)
   enzyme: UDP-N-acetylglucosamine—undecaprenyl-phosphate N-acetylglucosaminephosphotransferase [Bacillus subtilis], encoded by tagO (BSU35530); inhibited by a tunicamycin; located in plasma membrane (sensu Gram-positive Bacteria)
   enzyme: UDP-N-acetylglucosamine—undecaprenyl-phosphate N-acetylglucosaminephosphotransferase [Escherichia coli], encoded by rfe (b3784); cofactors: Mg2+; activated by CHAPS; inhibited by a tunicamycin; located in inner membrane (sensu Gram-negative Bacteria), cell wall (sensu Gram-negative Bacteria)
   enzyme: UDP-N-acetylglucosamine—undecaprenyl-phosphate N-acetylglucosaminephosphotransferase [Staphylococcus aureus], encoded by tarO (X5EH87); inhibited by a tunicamycin
   enzyme: undecaprenyl-phosphate N-acetylglucosaminyl 1-phosphate transferase [Bacillus subtilis], encoded by tarO (Q3V4K4); inhibited by a tunicamycin
   enzyme: UDP-N-acetylglucosamine—undecaprenyl-phosphate N-acetylglucosaminephosphotransferase, gene not recorded
   enzyme: UDP-N-acetylglucosamine-undecaprenyl-phosphate N-acetylglucosaminephosphotransferase [Escherichia coli], encoded by wecA
2. acetyl-CoA + N-acetyl-α-D-glucosaminyldiphospho-ditrans,octacis-undecaprenol => 6-O-acetyl-alpha-D-GlcNAc-PP-Und + coenzyme A (EC 2.3.1.-; RXN-22415)
   no enzyme is linked to this step in the database
3. dTDP-β-L-rhamnose + 6-O-acetyl-alpha-D-GlcNAc-PP-Und => alpha-L-Rha-(1->3)-alpha-D-GlcNAc6Ac-PP-Und + dTDP + H+ (EC 2.4.1.-; RXN-22416)
   enzyme: dTDP-L-Rha:6-O-acetyl-alpha-D-GlcNAc-PP-Und  alpha-(1,3)-rhamnosyltransferase, gene not recorded
4. UDP-N-acetyl-α-D-galactosamine + alpha-L-Rha-(1->3)-alpha-D-GlcNAc6Ac-PP-Und => beta-D-GalNAc-(1->4)-alpha-L-Rha-(1->3)-alpha-D-GlcNAc6Ac-PP-Und + UDP + H+ (EC 2.4.1.-; RXN-22417)
   enzyme: UDP-GalNAc:alpha-L-Rha-(1,3)-alpha-D-GlcNAc6Ac-PP-Und beta-(1,4)-GalNActransferase, gene not recorded
5. (S)-3-hydroxybutanoyl-CoA + dTDP-viosamine => coenzyme A + dTDP-4-deoxy-4-[(S)-3-hydroxybutanoylamino]-alpha-D-quinovose + H+ (EC 2.3.1.-; RXN-22419)
   enzyme: dTDP-viosamine (S)-3-hydroxybutanoyltransferase, gene not recorded
6. dTDP-4-deoxy-4-[(S)-3-hydroxybutanoylamino]-alpha-D-quinovose + beta-D-GalNAc-(1->4)-alpha-L-Rha-(1->3)-alpha-D-GlcNAc6Ac-PP-Und => alpha-DQui4NBuS3OH-(1->4)-beta-D-GalNAc-(1->4)-alpha-L-Rha-(1->3)-alpha-D-GlcNAc6Ac-PP-Und + dTDP + H+ (EC 2.4.1.-; RXN-22418)
   enzyme: dTDP-dTDP-D-Quip4NBuS3OH:beta-D-GalNAc-(1,4)-alpha-L-Rha-(1,3)-alpha-D-GlcNAc6Ac-PP-Und alpha-(1,4)-Quip4NBuS3OH transferase, gene not recorded
   follows step 4
7. alpha-DQui4NBuS3OH-(1->4)-beta-D-GalNAc-(1->4)-alpha-L-Rha-(1->3)-alpha-D-GlcNAc6Ac-PP-Und + H+ [out] => alpha-DQui4NBuS3OH-(1->4)-beta-D-GalNAc-(1->4)-alpha-L-Rha-(1->3)-alpha-D-GlcNAc6Ac-PP-Und [out] + H+ (RXN-22420)
   enzyme: Escherichia coli O:49 antigen repeat unit flippase, gene not recorded
8. 2 alpha-DQui4NBuS3OH-(1->4)-beta-D-GalNAc-(1->4)-alpha-L-Rha-(1->3)-alpha-D-GlcNAc6Ac-PP-Und => Escherichia coli serotype O:49 O antigen + di-trans,octa-cis-undecaprenyl diphosphate + H+ (EC 2.4.99.-; RXN-22421)
   enzyme: Escherichia coli O:49 antigen polymerase, gene not recorded
   follows step 6

Genes (4): tagO, rfe, tarO, wecA

Identifier: PWY-8272
Pathway class: O-Antigen Biosynthesis
Expected taxonomic range: Gammaproteobacteria
